Type: protein
Organism: Homo sapiens

Curated causal relations that act on it:
CDK5 (Cyclin-dependent kinase 5) up-regulates [this protein] by phosphorylation at Ser1199 (EQASVPLsPKKGSEA), Ser1179 (LTNPPSLsPIRRKGK).
  Evidence (PMID 17611284; Homo sapiens, neuron): [this protein] is an antiapoptotic proteinwe show here that [this protein] is phosphorylated by the cyclin-dependent kinase 5 (cdk5) at serines 1181 and 1201. Phosphorylation can be induced by dna damage in vitro and in vivo. The state of [this protein] phosphorylation is a crucial regulator of neuronal cell death. Absence of phosphorylation of [this protein] at serines 1181 and 1201 confers toxic properties to wild-type [this protein] in a p53-dependent manner in striatal neurons and accelerates neuronal death induced by dna damage.

TBK1 (Serine/threonine-protein kinase TBK1) up-regulates the activity of [this protein] by phosphorylation at Ser13 (KLMKAFEsLKSFQQQ).
  Evidence (PMID 32757223; Homo sapiens, HEK-293 cell): Herein, we report the discovery and validation of a kinase, TANK-binding kinase 1 (TBK1), that efficiently phosphorylates full-length and N-terminal [this protein] fragments in vitro (at S13/S16), in cells (at S13) and in vivo. TBK1 expression in HD models (cells, primary neurons, and Caenorhabditis elegans) increases mutant [this protein] exon 1 phosphorylation and reduces its aggregation and cytotoxicity.

PRKACA (cAMP-dependent protein kinase catalytic subunit alpha) destabilizes [this protein] by phosphorylation at Ser2548 (TRFGRKLsIIRGIVE).
  Evidence (PMID 35908190; in vitro): Moreover, phosphorylation of C-HEAT Ser2550 by cAMP-dependent protein kinase (PKA), the top hit in kinase activity screens, was found to hasten [this protein] degradation, such that levels of the catalytic subunit (PRKACA) were inversely related to [this protein] levels.

SGK1 (Serine/threonine-protein kinase Sgk1) down-regulates [this protein] by phosphorylation at Ser419 (GGRSRSGsIVELIAG).
  Evidence (PMID 14725621; Homo sapiens): The serum- and glucocorticoid-induced kinase sgk inhibits mutant [this protein]-induced toxicity by phosphorylating serine 421 of [this protein].

AKT (protein family: AKT1, AKT2, AKT3) acts, with unknown effect, on [this protein] by phosphorylation at Ser419 (GGRSRSGsIVELIAG).
  Evidence (PMID 12062094; Homo sapiens, neuron): We demonstrate that [this protein] is a substrate of akt and that phosphorylation of [this protein] by akt is crucial to mediate the neuroprotective effects of igf-1.

AKT1 (RAC-alpha serine/threonine-protein kinase) acts, with unknown effect, on [this protein] by phosphorylation at Ser419 (GGRSRSGsIVELIAG).
  Evidence (PMID 12062094; Homo sapiens, neuron): We demonstrate that [this protein] is a substrate of akt and that phosphorylation of [this protein] by akt is crucial to mediate the neuroprotective effects of igf-1.

Regulated entity: HTT
Identifier: P42858
Protein name: Huntingtin